Pathway figure: Summary of pathways and signals discussed in this review that induce NK cell activation and/or NKG2D ligand expression in tumor cells and in virus-infected cells
Paper: Dysregulated cellular functions and cell stress pathways provide critical cues for activating and targeting natural killer cells to transformed and infected cells. David H. Raulet, et al. Immunol Rev. ;280(1):93-101. PMC5687887, Figure 1
Automatic matches of the figure's words to Homo sapiens gene names (unchecked): HDAC3, ATR, ATM, ATF4, IRF3, CGAS

Caption: Summary of pathways and signals discussed in this review that induce NK cell activation and/or NKG2D ligand expression in tumor cells and in virus-infected cells. The pathways include the DNA damage response, the cGAS-STING pathway, proliferative signals, PI3-kinase activity, dysregulation of histone acetylation, and the integrated stress response. Most of these pathways to NK cell activation are deployed in both cancer cells and in viral infections, as indicated in the figure and in .
